Gluconeogenesis in Francisella philomiragia subsp. philomiragia (strain ATCC 25017 / CCUG 19701 / FSC 153 / O#319-036)

Class: Carbohydrate biosynthesis

Member: Glucose-6-phosphate isomerase, gene pgi (Fphi_0158), UniProt B0TYL4, EC 5.3.1.9
  alpha-D-glucose 6-phosphate = beta-D-fructose 6-phosphate [RHEA:11816]
  Location: Cytoplasm
  Evidence for the pathway: by sequence model
Member: Triosephosphate isomerase, gene tpiA (Fphi_0977), UniProt B0TWU2, EC 5.3.1.1
  D-glyceraldehyde 3-phosphate = dihydroxyacetone phosphate [RHEA:18585]
  Location: Cytoplasm
  Function: Involved in the gluconeogenesis. Catalyzes stereospecifically the conversion of dihydroxyacetone phosphate (DHAP) to D-glyceraldehyde-3-phosphate (G3P).
  Evidence for the pathway: by sequence model
